MNXR111124: R07496

Reaction: 4alpha-methylzymosterol (MNXM1104216) = zymosterol (MNXM738369)
Not balanced or not checked.

The same reaction in each source database:
- ModelSEED rxn07327 (R07496): 4-methylzymosterol = Zymosterol
